iEcSMS35_1347: Histidine Metabolism
Organism: Escherichia coli SMS-3-5
10 reactions and 9 genes.

1. Phosphoribosylpyrophosphate synthetase (PRPPS), EC 2.7.6.1
   ATP + Alpha-D-Ribose 5-phosphate ⇌ AMP + H+ + 5-Phospho-alpha-D-ribose 1-diphosphate  (cytosol)
   Genes: prs [EcSMS35_1935]

2. ATP phosphoribosyltransferase (ATPPRT), EC 2.4.2.17
   ATP + 5-Phospho-alpha-D-ribose 1-diphosphate → Diphosphate + 1-(5-Phosphoribosyl)-ATP  (cytosol)
   Genes: hisG [EcSMS35_1041]

3. Phosphoribosyl-ATP pyrophosphatase (PRATPP), EC 3.6.1.31
   H2O + 1-(5-Phosphoribosyl)-ATP → H+ + Diphosphate + 1-(5-Phosphoribosyl)-AMP  (cytosol)
   Genes: hisIE [EcSMS35_1034]

4. Phosphoribosyl-AMP cyclohydrolase (PRAMPC), EC 3.5.4.19
   H2O + 1-(5-Phosphoribosyl)-AMP → 1-(5-Phosphoribosyl)-5-[(5-phosphoribosylamino)methylideneamino]imidazole-4-carboxamide  (cytosol)
   Genes: hisIE [EcSMS35_1034]

5. 1-(5-phosphoribosyl)-5-[(5-phosphoribosylamino)methylideneamino)imidazole-4-carboxamide isomerase (PRMICI), EC 5.3.1.16
   1-(5-Phosphoribosyl)-5-[(5-phosphoribosylamino)methylideneamino]imidazole-4-carboxamide ⇌ 5-[(5-phospho-1-deoxyribulos-1-ylamino)methylideneamino]-1-(5-phosphoribosyl)imidazole-4-carboxamide  (cytosol)
   Genes: hisA [EcSMS35_1036]

6. Imidazole-glycerol-3-phosphate synthase (IG3PS), EC 4.1.3.-, 2.4.2.-
   L-Glutamine + 5-[(5-phospho-1-deoxyribulos-1-ylamino)methylideneamino]-1-(5-phosphoribosyl)imidazole-4-carboxamide → 5-Amino-1-(5-Phospho-D-ribosyl)imidazole-4-carboxamide + D-erythro-1-(Imidazol-4-yl)glycerol 3-phosphate + L-Glutamate + H+  (cytosol)
   Genes: hisH [EcSMS35_1037] and hisF [EcSMS35_1035]

7. Imidazoleglycerol-phosphate dehydratase (IGPDH), EC 4.2.1.19
   D-erythro-1-(Imidazol-4-yl)glycerol 3-phosphate → H2O + 3-(Imidazol-4-yl)-2-oxopropyl phosphate  (cytosol)
   Genes: hisB [EcSMS35_1038]

8. Histidinol-phosphate transaminase (HSTPT), EC 2.6.1.9
   L-Glutamate + 3-(Imidazol-4-yl)-2-oxopropyl phosphate → 2-Oxoglutarate + L-Histidinol phosphate  (cytosol)
   Genes: hisC [EcSMS35_1039]

9. Histidinol-phosphatase (HISTP), EC 3.1.3.15
   H2O + L-Histidinol phosphate → L-Histidinol + Phosphate  (cytosol)
   Genes: hisB [EcSMS35_1038]

10. Histidinol dehydrogenase (HISTD), EC 1.1.1.23
   H2O + L-Histidinol + 2 NAD+ → 3 H+ + L-Histidine + 2 NADH  (cytosol)
   Genes: hisD [EcSMS35_1040]